Mgat1 (MGI:MGI:96973)
GO-CAM causal activity model. Organism: Mus musculus.

Annotated activities:
- Mgat1 has acetylglucosaminyltransferase activity [PMID 8290590]
- Mgat1 acts causally upstream of or within beta-D-galactose catabolic process via UDP-galactose, Leloir pathway [PMID 1421759]
- Mgat1 acts causally upstream of or within in utero embryonic development [PMID 8290590]